lesquerolate (cpd23279) in ModelSEED biochemistry

formula C20H37O3, charge -1, mass 326.0; SMILES CCCCCC[C@@H](O)C/C=C\CCCCCCCCCC(=O)[O-]; InChIKey OONXYOAWMIVMCI-KWRJMZDGSA-M

Synonyms: (11Z,14R)-14-hydroxyicos-11-enoate; lesquerolic acid

MetaCyc CPD-12170

Formed in:
- H2O + Icosenoic acid <=> 2 H+ + lesquerolate (rxn21506)
- Ethanol + Ricinoleic acid <=> H2O + lesquerolate (rxn21507)
Consumed in:
- lesquerolate => auricolate (rxn21505)
- NADPH + lesquerolate => H2O + NADP + 12 H+ + Crocetin dialdehyde (rxn36412, EC 1.2.1.5)
- NADH + lesquerolate => H2O + NAD + 12 H+ + Crocetin dialdehyde (rxn36413, EC 1.2.1.5)